CHST3: pathway-derived functional interactions
Reactome functional interaction network. Organism: Homo sapiens.

CHST3 acts on [catalysis] BCAN, BGN, CSPG4, CSPG5, DCN, NCAN, VCAN.